Pathway figure: Necrotizing Enterocolitis: LPS/TLR4-Induced Crosstalk Between Canonical TGFB/Wnt/Beta-Catenin Pathways and PPARG
Paper: Necrotizing Enterocolitis: LPS/TLR4-Induced Crosstalk Between Canonical TGF-β/Wnt/β-Catenin Pathways and PPARγ. Alexia Gomart, et al. Front Pediatr. 2021;9:713344. PMC8547806, F3
Possible Homo sapiens genes, matched automatically to the figure's text: TGFBR1, TLR4, CTNNB1, APC
Possible Mus musculus genes, matched automatically to the figure's text: Tgfbr1, Smad7, Smad4, Smad2, Smad3, Tlr4, Ctnnb1, Apc

Caption: Schema of canonical Wnt/β-catenin, TGF-β, SMAD and PPARγ pathways in NEC. In NEC, the LPS-TLR4 complex induces inactivation of TGF-β signaling. This leads to dephosphorylation of GSK-3β, inducing β-catenin phosphorylation and β-catenin translocation into the proteasome. The LPS-TLR4 complex also inactivates the PI3K-Akt pathway leading to dephosphorylation of GSK-3β and β-catenin translocation to the proteasome. APC, adenomatous polyposis coli; DSH, Disheveled; FZD, Frizzled; GSK-3β, glycogen synthase kinase-3β; LRP5/6, low-density lipoprotein receptor-related protein 5/6; PPARγ, peroxisome proliferator-activated receptor gamma; PI3K, phosphatidylinositol 3-kinase; Akt, Akt/Protein Kinase B; TCF/LEF, T-cell factor/lymphoid enhancer factor; TGF, Transforming Growth Factor; SBE, Smad binding element.
